hsa-miR-548ae-3p
Mus musculus, miRTarBase

Content: experimentally tested microRNA to target interactions; genes are those of the organism named

Weak evidence from HITS-CLIP聽, PMID 24038734 (1):
H6pd
